Pathway figure: Network analysis visualization for mycorrhizal effects on the JA and ET pathways in response to herbivory
Paper: Ethylene signaling is essential for mycorrhiza-induced resistance against chewing herbivores in tomato. Javier Lidoy, et al. J Exp Bot. 2025 May 10;76(7). PMC12066123, F5
Text mining of the figure suggests these Homo sapiens genes: SAE1, ARHGAP31, DOCK6, RBPJ, APPBP2, SLC36A1, CEBPZ, OPRK1

Caption: Network analysis visualization for mycorrhizal effects on the JA and ET pathways in response to herbivory. Tomato leaves from non-mycorrhizal (Nm) and F. mosseae mycorrhizal (Fm) plants, uninfested (No herb) or infested for 24 h by S. exigua or M. sexta (S. exigua, M. sexta). Insight into the network of physical interactions between the signaling network components. Nodes represent tomato protein-coding genes, and the node color shows regulation after the applied treatment, without significance filtering (red=up-regulation, blue=down-regulation). Connection type is shown as different line types (dashed=transcriptional regulation; solid=binding or synthesis); line arrows show the mode of action (arrow=activation; T=inhibition; half-circle=unknown)
